Compound: 7-Cyano-7-deazaguanosine-5'-monophosphate
KEGG compound C23249

Properties:
* Formula: C12H14N5O8P
* Exact mass: 387.0580
* Mol weight: 387.24

Pathways:
* Biosynthesis of various antibiotics (map00998)

Cross-references:
* PubChem: 533483037
